# Acetyl-[citrate (pro-3S)-lyase]
KEGG compound C04334

## Properties
* Formula: C2H3OSR

## Reactions
* ATP + Acetate + Holo-[citrate (pro-3S)-lyase] <=> AMP + Diphosphate + Acetyl-[citrate (pro-3S)-lyase] (R04449, EC 6.2.1.22)
* Acetyl-[citrate (pro-3S)-lyase] + H2O <=> Holo-[citrate (pro-3S)-lyase] + Acetate (R04450, EC 3.1.2.16)
* S-Acetylphosphopantetheine + Holo-[citrate (pro-3S)-lyase] <=> Pantetheine 4'-phosphate + Acetyl-[citrate (pro-3S)-lyase] (R04588, EC 2.3.1.49)

## Comment
* Generic compound in reaction hierarchy

## Cross-references
* PubChem: 6985
